MNXR137676: NADH dehydrogenase (menaquinone-7 & 4 protons)

Reaction: 4 PMF (MNXM01) [side 1] + NADH (MNXM10) [side 1] + menaquinone-7 (MNXM12236) [side 1] = 4 PMF (MNXM01) [side 2] + menaquinol-7 [side 1] + NAD(+) (MNXM8) [side 1]
Not balanced or not checked. Transport between compartments.
EC numbers: 1.6.5.3 (Transferred entry: 7.1.1.2)

The same reaction in each source database:
- ModelSEED rxn13727 (NADH dehydrogenase (menaquinone-7 & 4 protons); NADH13): NADH [inside] + 5 H+ [inside] + Menaquinone 7 [inside] = NAD [inside] + 4 H+ [outside] + mql7 [inside]
